Graphical presentation of the proposed hypothesis
Respiratory delivery of favipiravir-tocilizumab combination through mucoadhesive protein-lipidic nanovesicles: prospective therapeutics against COVID-19. Vikram Thakur, et al. Virusdisease. 2021 Mar 17 ;32(1):131-136. PMC7966910, Fig. 1

Graphical presentation of the proposed hypothesis. During infection, SARS-CoV-2 using spike glycoprotein attaches to the ACE2 receptor on the host cell membrane and enters inside the cell where RNA translates to form RdRp, spike, nucleo-capsid, and other proteins, which later assemble and package through the endoplasmic reticulum and Golgi body and finally get released outside the cell as an infectious virion. Excessive damage to host cells results in the immune cell recruitment phenomenon which eventually leads to cytokine release syndrome. Especially IL-6, which binds to the IL-6R and activates the gp130 medicated JAK/STAT pathway. Favipiravir and Tocilizumab co-delivery using mucoadhesive protein-lipidic nanovesicles administered through pulmonary route by nebulizer will help in two ways: Mucoadhesiveness would help the nanovesicles to have an extended retention time in the lung tissues. Nanovesicles will facilitate pro-antiviral favipiravir to be delivered inside the infected cells where it gets activated by ribosylation and phosphorylation to active favipiravir-RTP, which subsequently will bind the RdRp enzyme and inhibit viral replication. This will cease virion production. Tocilizumab antibody coated onto the nanovesicles would bind to the soluble IL-6R or IL-6R present on the cell membrane, thereby restricting IL-6 binding with the receptors. This will result in the inhibition of JAK/STAT signaling pathway and simultaneously, reduce the inflammatory cascade reaction
